Organism: Prochlorococcus marinus (strain MIT 9303)

Sub-pathway: isopentenyl diphosphate from 1-deoxy-D-xylulose 5-phosphate
Step 3 of 6: 4-diphosphocytidyl-2-C-methyl-D-erythritol kinase, gene ispE (P9303_16181), UniProt A2CA52, EC 2.7.1.148
  4-CDP-2-C-methyl-D-erythritol + ATP = 4-CDP-2-C-methyl-D-erythritol 2-phosphate + ADP + H(+) [RHEA:18437]
  Function: Catalyzes the phosphorylation of the position 2 hydroxy group of 4-diphosphocytidyl-2C-methyl-D-erythritol.
  Evidence for the pathway: by sequence model
Step 6 of 6: 4-hydroxy-3-methylbut-2-enyl diphosphate reductase, gene ispH (P9303_24821), UniProt A2CCK3, EC 1.17.7.4
  isopentenyl diphosphate + 2 oxidized [2Fe-2S]-[ferredoxin] + H2O = (2E)-4-hydroxy-3-methylbut-2-enyl diphosphate + 2 reduced [2Fe-2S]-[ferredoxin] + 2 H(+) [RHEA:24488]
  dimethylallyl diphosphate + 2 oxidized [2Fe-2S]-[ferredoxin] + H2O = (2E)-4-hydroxy-3-methylbut-2-enyl diphosphate + 2 reduced [2Fe-2S]-[ferredoxin] + 2 H(+) [RHEA:24825]
  Cofactors: [4Fe-4S] cluster
  Evidence for the pathway: by sequence model

Pathway: isopentenyl diphosphate biosynthesis via DXP pathway (isoprenoid biosynthesis) in Prochlorococcus marinus (strain MIT 9303).
